MNXR194894: reaction in the MetaNetX namespace

Reaction: D-maltose (MNXM1106000) + MdxE (MNXM1137264) = MdxE-ligand complex (MNXM1137263)
Not balanced or not checked.
Compounds:
- D-maltose (MNXM1106000; chebi:17306), C12H22O11, charge 0, SMILES OC[C@H]1O[C@H](O[C@H]2[C@H](O)[C@@H](O)C(O)O[C@@H]2CO)[C@H](O)[C@@H](O)[C@@H]1O
- MdxE (MNXM1137264; sabiorkM:31586)
- MdxE-ligand complex (MNXM1137263; sabiorkM:31585)

The same reaction in each source database:
- SABIO-RK 15452: Maltose + MdxE = MdxE-ligand complex
